# fatty acid synthase, animal type
KEGG ortholog K00665
Symbol: FASN
EC: 2.3.1.85

## Reactions catalysed
  Acyl-[acyl-carrier protein] + NADP+ <=> trans-2,3-Dehydroacyl-[acyl-carrier protein] + NADPH + H+ (R01404)
  Acetyl-CoA + Acyl-carrier protein <=> CoA + Acetyl-[acyl-carrier protein] (R01624)
  Malonyl-CoA + Acyl-carrier protein <=> CoA + Malonyl-[acyl-carrier protein] (R01626)
  Hexadecanoyl-[acp] + H2O <=> Acyl-carrier protein + Hexadecanoic acid (R01706)
  Acetyl-[acyl-carrier protein] + Malonyl-[acyl-carrier protein] <=> Acetoacetyl-[acp] + CO2 + Acyl-carrier protein (R04355)
  (3R)-3-Hydroxybutanoyl-[acyl-carrier protein] <=> But-2-enoyl-[acyl-carrier protein] + H2O (R04428)
  Butyryl-[acp] + NADP+ <=> But-2-enoyl-[acyl-carrier protein] + NADPH + H+ (R04430)
  (3R)-3-Hydroxybutanoyl-[acyl-carrier protein] + NADP+ <=> Acetoacetyl-[acp] + NADPH + H+ (R04533)
  (3R)-3-Hydroxydecanoyl-[acyl-carrier protein] + NADP+ <=> 3-Oxodecanoyl-[acp] + NADPH (R04534)
  (3R)-3-Hydroxydecanoyl-[acyl-carrier protein] <=> trans-Dec-2-enoyl-[acp] + H2O (R04535)
  (3R)-3-Hydroxyoctanoyl-[acyl-carrier protein] + NADP+ <=> 3-Oxooctanoyl-[acp] + NADPH + H+ (R04536)
  (3R)-3-Hydroxyoctanoyl-[acyl-carrier protein] <=> trans-Oct-2-enoyl-[acp] + H2O (R04537)
  (3R)-3-Hydroxypalmitoyl-[acyl-carrier protein] + NADP+ <=> 3-Oxohexadecanoyl-[acp] + NADPH + H+ (R04543)
  (3R)-3-Hydroxypalmitoyl-[acyl-carrier protein] <=> trans-Hexadec-2-enoyl-[acp] + H2O (R04544)
  (3R)-3-Hydroxytetradecanoyl-[acyl-carrier protein] + NADP+ <=> 3-Oxotetradecanoyl-[acp] + NADPH + H+ (R04566)
  (3R)-3-Hydroxytetradecanoyl-[acyl-carrier protein] <=> trans-Tetradec-2-enoyl-[acp] + H2O (R04568)
  Dodecanoyl-[acyl-carrier protein] + NADP+ <=> trans-Dodec-2-enoyl-[acp] + NADPH + H+ (R04725)
  Dodecanoyl-[acyl-carrier protein] + Malonyl-[acyl-carrier protein] <=> 3-Oxotetradecanoyl-[acp] + CO2 + Acyl-carrier protein (R04726)
  Butyryl-[acp] + Malonyl-[acyl-carrier protein] <=> 3-Oxohexanoyl-[acp] + CO2 + Acyl-carrier protein (R04952)
  (3R)-3-Hydroxyhexanoyl-[acyl-carrier protein] + NADP+ <=> 3-Oxohexanoyl-[acp] + NADPH + H+ (R04953)
  (3R)-3-Hydroxyhexanoyl-[acyl-carrier protein] <=> trans-Hex-2-enoyl-[acp] + H2O (R04954)
  Hexanoyl-[acp] + NADP+ <=> trans-Hex-2-enoyl-[acp] + NADPH + H+ (R04956)
  Hexanoyl-[acp] + Malonyl-[acyl-carrier protein] <=> 3-Oxooctanoyl-[acp] + CO2 + Acyl-carrier protein (R04957)
  Octanoyl-[acp] + NADP+ <=> trans-Oct-2-enoyl-[acp] + NADPH + H+ (R04959)
  Octanoyl-[acp] + Malonyl-[acyl-carrier protein] <=> 3-Oxodecanoyl-[acp] + CO2 + Acyl-carrier protein (R04960)
  Decanoyl-[acp] + NADP+ <=> trans-Dec-2-enoyl-[acp] + NADPH + H+ (R04962)
  Decanoyl-[acp] + Malonyl-[acyl-carrier protein] <=> 3-Oxododecanoyl-[acp] + CO2 + Acyl-carrier protein (R04963)
  (3R)-3-Hydroxydodecanoyl-[acyl-carrier protein] + NADP+ <=> 3-Oxododecanoyl-[acp] + NADPH + H+ (R04964)
  (3R)-3-Hydroxydodecanoyl-[acyl-carrier protein] <=> trans-Dodec-2-enoyl-[acp] + H2O (R04965)
  Tetradecanoyl-[acp] + NADP+ <=> trans-Tetradec-2-enoyl-[acp] + NADPH + H+ (R04967)
  Tetradecanoyl-[acp] + Malonyl-[acyl-carrier protein] <=> 3-Oxohexadecanoyl-[acp] + CO2 + Acyl-carrier protein (R04968)
  Hexadecanoyl-[acp] + NADP+ <=> trans-Hexadec-2-enoyl-[acp] + NADPH + H+ (R04970)
  Acetyl-CoA + n Malonyl-CoA + 2n NADPH + 2n H+ <=> Long-chain fatty acid + n CO2 + 2n NADP+ + (n+1) CoA + n H2O (R05188)
  Tetradecanoyl-[acp] + H2O <=> Acyl-carrier protein + Tetradecanoic acid (R08159)

## Pathways
  Fatty acid biosynthesis (map00061)
  Metabolic pathways (map01100)
  Fatty acid metabolism (map01212)
  AMPK signaling pathway (map04152)
  Insulin signaling pathway (map04910)
  Alcoholic liver disease (map04936)

## Modules
  Fatty acid biosynthesis, initiation (M00082)
  Fatty acid biosynthesis, elongation (M00083)

## Functional classification
  KEGG Orthology (KO) > Brite Hierarchies > Protein families: metabolism > Lipid biosynthesis proteins
  KEGG Orthology (KO) > Brite Hierarchies > Protein families: signaling and cellular processes > Exosome
  Enzymes > 2. Transferases > 2.3  Acyltransferases > 2.3.1  Transferring groups other than aminoacyl groups > 2.3.1.85  fatty-acid synthase system
  Lipid biosynthesis proteins > Fatty acid synthase > Animal type
  Exosome > Exosomal proteins > Exosomal proteins of haemopoietic cells  (B-cell, T-cell, DC-cell, reticulocyte, and mast cell)
  Exosome > Exosomal proteins > Exosomal proteins of breast milk
  Exosome > Exosomal proteins > Exosomal proteins of colorectal cancer cells
  Exosome > Exosomal proteins > Exosomal proteins of bladder cancer cells

## Genes in model organisms
  Homo sapiens (human): FASN
  Mus musculus (house mouse): Fasn
  Drosophila melanogaster (fruit fly): FASN3, FASN1, FASN2
  Caenorhabditis elegans (nematode): fasn-1
  Rattus norvegicus (rat): Fasn
  Danio rerio (zebrafish): fasn

## Cross-references
  GO: 0004312

## References
  Amy CM et al. Molecular cloning and sequencing of cDNAs encoding the entire rat fatty acid synthase. Proc Natl Acad Sci U S A 86:3114-8 (1989) PMID:2717611
